Mechanisms underlying the tryptophan metabolic pathway
Transcriptomics integrated with targeted metabolomics reveals endogenous hormone changes in tuberous root expansion of Pueraria. Wang Liangdeng, et al. BMC Genomics. 2024;25(NA). PMC11577955, F8

Mechanisms underlying the tryptophan metabolic pathway. This pathway was constructed based on the KEGG pathway and literature sources. Each colored cell represents the values of each compound ion normalized by converting into log10 units according to the color scale. ACAT, acyl-coenzyme A-cholesterol acyltransferase; DLD, dihydrolipoamide dehydrogenase; ALDH, acetaldehyde dehydrogenase; katG, peroxidase gene; DDC, dopa decarboxylase

Automatic matches of the figure's words to Homo sapiens gene names (unchecked): DDC, AFMID, AOC1, TDO2, DLD
